Beta-glucoside metabolism in Dickeya chrysanthemi (Pectobacterium chrysanthemi) (Erwinia chrysanthemi)

Class: Carbohydrate metabolism

Member: 6-phospho-beta-glucosidase, gene arbB, UniProt P26206, EC 3.2.1.86
  6-phospho-beta-D-glucosyl-(1->4)-D-glucose + H2O = D-glucose 6-phosphate + D-glucose [RHEA:10772]
